Organism: Homo sapiens
Source: CollecTRI2 (part 1 of 2)
Regulator class: DNA-binding transcription factor
Content: signed links from curated resources and from text mining of abstracts (ExTRI2); counts in brackets are statements of an increase or a decrease

Activated targets (271):
- ABCA2: ExTRI2, NTNU Curated (2 up, 0 down); PMID 12560508
- ABCB1: ExTRI2 (3 up, 0 down); PMID 23133566, 23471840, 30609256, 9224612, 14573776
- ABCG2: ExTRI2, NTNU Curated (5 up, 0 down); PMID 23996530
- ACE: TRRUST, NTNU Curated; PMID 14679188
- ACSS2: TFactS; PMID 11435428
- ADGRE5: ExTRI2, HTRI, TRRUST, GEREDB, DoRothEA_A (3 up, 0 down); PMID 18329191
- AFAP1L1: ExTRI2 (4 up, 0 down); PMID 23326307
- AGTR1: ExTRI2, HTRI, TRRUST, DoRothEA_A (6 up, 0 down); PMID 15507319, 11779634, 28203527
- AKR1C3: ExTRI2, NTNU Curated (4 up, 0 down); PMID 15814298, 22888320
- AKT1: ExTRI2; PMID 33113244
- ALOX12: TRRUST; PMID 9164849
- ALOX5: ExTRI2, NTNU Curated (2 up, 0 down); PMID 17894944, 21883892, 32096311
- ALPL: HTRI, TRRUST, DoRothEA_A (2 up, 0 down); PMID 11073119
- AOX1: ExTRI2, GEREDB; PMID 10975464
- APBA1: ExTRI2, NTNU Curated (3 up, 0 down); PMID 22136355
- ARHGEF2: ExTRI2 (2 up, 0 down); PMID 27835861
- ASNS: SIGNOR, GEREDB (3 up, 0 down); PMID 11867623
- ATF3: ExTRI2, GEREDB, NTNU Curated (2 up, 0 down); PMID 17764926
- ATP1A3: ExTRI2, TFactS; PMID 24219545
- ATP2A2: ExTRI2, TRRUST (2 up, 0 down); PMID 14613864, 17597815
- AXL: ExTRI2, GEREDB (5 up, 0 down); PMID 18522535, 20977427
- B4GALT3: ExTRI2 (5 up, 0 down); PMID 33504757, 30561605
- BAK1: ExTRI2 (2 up, 0 down); PMID 16732318
- BCKDHB: ExTRI2 (2 up, 0 down); PMID 24315822
- BCL2: ExTRI2, NTNU Curated (4 up, 0 down); PMID 20435036, 18593936, 23803693, 23194063, 11793192, 23110215
- BGLAP (bone gamma-carboxyglutamate protein): ExTRI2, NTNU Curated (2 up, 1 down); PMID 11472836, 12700237, 21820092
- BGN (biglycan): ExTRI2, NTNU Curated (2 up, 0 down); PMID 15372625, 9786935
- BIK: ExTRI2; PMID 14767471
- BIRC5: TRRUST, NTNU Curated; PMID 22334592, 17350596
- BNIP3: ExTRI2 (2 up, 0 down); PMID 26012884
- BPI: ExTRI2, TRRUST, TFactS, DoRothEA_A; PMID 14623259
- BSG: ExTRI2, TRRUST, GEREDB (3 up, 0 down); PMID 11814679
- BTK: ExTRI2, TRRUST, DoRothEA_A; PMID 10362515
- CA9: ExTRI2, HTRI, TRRUST, TFactS, DoRothEA_A (2 up, 0 down); PMID 11672442, 12615703
- CADM1: SIGNOR (2 up, 0 down); PMID 18794147
- CBS: ExTRI2, TRRUST, SIGNOR (3 up, 0 down); PMID 11415440, 12427542, 11562358, 12393509, 14670973
- CCL2: TFactS, CytReg (2 up, 0 down); PMID 10636866
- CCND1: ExTRI2, TRRUST, TFactS, NTNU Curated, DoRothEA_A (5 up, 0 down); PMID 22334592, 20435036, 23803693, 18593936, 23194063, 19406933, 27384261, 28673967 and 2 more
- CCR7: ExTRI2; PMID 25797200
- CD19: ExTRI2 (2 up, 0 down); PMID 9325332, 9677424
- CD2AP: ExTRI2, TRRUST, DoRothEA_A (6 up, 0 down); PMID 21604172, 18791326, 25957888
- CDC25C: TFactS
- CDH5: ExTRI2, TFactS; PMID 21464949
- CDK5: ExTRI2, NTNU Curated; PMID 19437621
- CDK5R2: ExTRI2, NTNU Curated (2 up, 0 down); PMID 19437621
- CDKN1A: ExTRI2, HTRI, TRRUST, TFactS, NTNU Curated, DoRothEA_A (57 up, 14 down); PMID 10649433, 12434298, 7499379, 12773551, 10485470, 11064455, 12151347, 12379120 and 26 more
- CDKN2A: ExTRI2, HTRI, TRRUST, NTNU Curated, DoRothEA_A; PMID 10649433, 17370299, 17225865
- CDKN2B: ExTRI2, HTRI, TRRUST, DoRothEA_A (2 up, 0 down); PMID 7592908, 10649433, 9224612
- CEBPA: GEREDB, NTNU Curated (2 up, 0 down); PMID 11050170
- CENPH (centromere protein H): ExTRI2, TRRUST (3 up, 0 down); PMID 22682030
- CENPW: ExTRI2, HTRI, GEREDB, NTNU Curated (4 up, 0 down); PMID 20180024
- CFTR (CF transmembrane conductance regulator): ExTRI2, TRRUST, GEREDB (3 up, 0 down); PMID 16877677, 14766015
- CGB3 (chorionic gonadotropin subunit beta 3): GEREDB; PMID 14715707
- CGB5 (chorionic gonadotropin subunit beta 5): ExTRI2; PMID 14715707
- CIDEA (cell death inducing DFFA like effector a): ExTRI2 (2 up, 0 down); PMID 18033804
- CIDEB (cell death inducing DFFA like effector b): ExTRI2; PMID 16248853
- CLCN2: ExTRI2, NTNU Curated (3 up, 0 down); PMID 10198359, 12714379
- CMTM3: ExTRI2; PMID 24586462
- CNMD: TRRUST; PMID 15107420
- COL11A2: ExTRI2, TRRUST, GEREDB (4 up, 0 down); PMID 16734381
- COL18A1: ExTRI2; PMID 16229994
- COL1A1: ExTRI2, HTRI, TRRUST, NTNU Curated, DoRothEA_A (8 up, 5 down); PMID 17698844, 10082137, 9666093, 27521280, 22139845, 24949635, 11037881
- COL1A2: ExTRI2, TFactS, NTNU Curated (9 up, 2 down); PMID 10771485, 9278495, 11037883, 9305936, 11278686, 11511308, 9242631
- CSF1: TFactS, CytReg; PMID 8407965
- CSTB: ExTRI2 (2 up, 0 down); PMID 36745972
- CTNNB1: ExTRI2; PMID 33934099
- CTSB: ExTRI2, TRRUST, TFactS, DoRothEA_A; PMID 10701774
- CTSL: ExTRI2, HTRI, TRRUST, TFactS, DoRothEA_A (5 up, 0 down); PMID 11742542, 16261157
- CXCL5: ExTRI2, HTRI; PMID 11559712
- CYP11A1: ExTRI2 (2 up, 0 down); PMID 10446912, 9224612
- CYP17A1 (cytochrome P450 family 17 subfamily A member 1): ExTRI2, TRRUST, TFactS, DoRothEA_A (4 up, 0 down); PMID 11463853
- CYP24A1: ExTRI2 (2 up, 0 down); PMID 22871965
- CYP26A1: TFactS
- CYP27A1: ExTRI2, TRRUST, TFactS, SIGNOR, DoRothEA_A (6 up, 0 down); PMID 11867220
- CYP3A7: ExTRI2, HTRI, TRRUST, GEREDB, NTNU Curated, DoRothEA_A (2 up, 0 down); PMID 11495920
- DLK1: TFactS
- DNASE2: TRRUST, TFactS, GEREDB, DoRothEA_A (3 up, 0 down); PMID 12694199
- DNMT1 (DNA methyltransferase 1): ExTRI2, TFactS, NTNU Curated (3 up, 0 down); PMID 12071960, 25949795, 30386180
- DNMT3A: ExTRI2, TRRUST (4 up, 0 down); PMID 15362956, 19451595, 22645246
- DNMT3B: ExTRI2, TRRUST (3 up, 0 down); PMID 15362956, 19451595
- DPYD: ExTRI2, GEREDB (3 up, 0 down); PMID 16806531
- DUSP1: ExTRI2; PMID 14609431
- EDF1: ExTRI2; PMID 16567061
- EGFR: ExTRI2, GEREDB, NTNU Curated (3 up, 0 down); PMID 20407012, 20435036, 23194063, 21864401, 28673967
- EGR1: ExTRI2; PMID 30866413
- EIF2AK2 (eukaryotic translation initiation factor 2 alpha kinase 2): ExTRI2 (4 up, 0 down); PMID 16339759, 12954221
- EPAS1: NTNU Curated; PMID 16394508, 17202795
- ERBB2: ExTRI2, TRRUST (6 up, 0 down); PMID 22553354, 23386665, 18474540, 19530101, 18633320, 17158643, 20855644, 36498537 and 2 more
- EREG: NTNU Curated; PMID 12446600
- ESR1: ExTRI2, NTNU Curated (2 up, 0 down); PMID 12429135, 20382698
- EXO1: ExTRI2, TFactS, GEREDB (2 up, 0 down); PMID 12531389
- EZH2: ExTRI2; PMID 25499219
- F10: TFactS
- F2: ExTRI2, TFactS, GEREDB, DoRothEA_A (2 up, 0 down); PMID 12911579
- FAS (Fas cell surface death receptor): TFactS, NTNU Curated; PMID 11368006, 9639581
- FASLG: ExTRI2; PMID 10075666
- FASN: ExTRI2, NTNU Curated; PMID 11368006, 10618488, 12440974, 23803693
- FGF4: ExTRI2; PMID 14659890
- FGFR3 (fibroblast growth factor receptor 3): ExTRI2, TRRUST; PMID 22334592, 9478995
- FGFR4: ExTRI2, NTNU Curated (2 up, 0 down); PMID 15475466
- FKBP1AP3: ExTRI2; PMID 16122887
- FKBP1B: ExTRI2, NTNU Curated; PMID 16122887
- FLT1: ExTRI2, NTNU Curated; PMID 17409437, 19582879
- FLT4: ExTRI2; PMID 24710631
- FMR1: SIGNOR, GEREDB (2 up, 0 down); PMID 15479157
- FN1: ExTRI2; PMID 32721022
- FOLR1: NTNU Curated; PMID 17192405
- FOSL1 (FOS like 1, AP-1 transcription factor subunit): ExTRI2; PMID 17192405
- GAST: ExTRI2, GEREDB, NTNU Curated (2 up, 1 down); PMID 9271241, 10580833, 22875848, 21083750
- GATA1: ExTRI2, GEREDB (2 up, 0 down); PMID 18195733
- GDF15: ExTRI2, NTNU Curated (2 up, 0 down); PMID 11445565
- GHR: NTNU Curated; PMID 11390427
- GIPR: ExTRI2, TRRUST, NTNU Curated (6 up, 0 down); PMID 16087722, 16403775
- GJA5 (gap junction protein alpha 5): ExTRI2, TFactS, NTNU Curated (4 up, 0 down); PMID 10912461, 11890673
- GJB2: ExTRI2; PMID 9838096
- GLTP: ExTRI2, NTNU Curated (2 up, 0 down); PMID 20974858
- GNAI1: ExTRI2; PMID 26207799
- GNRH1: TFactS
- GPHA2: ExTRI2; PMID 11238113
- GRIA1: TFactS
- HAO1: ExTRI2; PMID 10975464
- HAS1: ExTRI2, NTNU Curated (2 up, 0 down); PMID 23123404
- HAS2: ExTRI2, GEREDB, NTNU Curated (5 up, 0 down); PMID 16603733, 21357421
- HBEGF: ExTRI2, TRRUST (2 up, 0 down); PMID 22641673
- HDAC4: ExTRI2, TRRUST (3 up, 0 down); PMID 16280357
- HDAC9: ExTRI2; PMID 12176973
- HGF: ExTRI2, TRRUST, SIGNOR (6 up, 0 down); PMID 9223667
- HHEX: GEREDB, Pavlidis2021 (2 up, 0 down); PMID 11726291, 10767553
- HMGA2: ExTRI2, TRRUST, TFactS, NTNU Curated, DoRothEA_A (2 up, 0 down); PMID 11802722, 12799440, 10471823
- HNRNPLL: ExTRI2; PMID 34286904
- HOXB7: ExTRI2, TRRUST, TFactS, DoRothEA_A; PMID 12697323
- HSD17B1: TFactS, DoRothEA_A (2 up, 0 down)
- HSD17B2: ExTRI2, HTRI, TRRUST, DoRothEA_A (6 up, 0 down); PMID 18270252, 16807381
- HSPA5: ExTRI2; PMID 15760841
- ICAM1: ExTRI2; PMID 27547125
- IFITM5: ExTRI2, SIGNOR (3 up, 0 down); PMID 23530031
- IGF1: ExTRI2; PMID 11026572
- IGFBP1: ExTRI2, TRRUST, TFactS, DoRothEA_A; PMID 8776721, 9329821
- IGFBP3: ExTRI2, TRRUST, TFactS, DoRothEA_A (8 up, 1 down); PMID 12200149, 16456404, 11517158
- IGKV2D-26: ExTRI2 (2 up, 0 down); PMID 26431475, 17652716
- IGKV3D-20: ExTRI2; PMID 16300938
- IL10 (interleukin 10): ExTRI2, TFactS, CytReg (5 up, 0 down); PMID 10861063, 29184003, 15377888, 32641483, 19564345
- IL12B (interleukin 12B): TFactS, CytReg; PMID 15270850
- IL1A: ExTRI2 (2 up, 0 down); PMID 17906119
- IRF3: ExTRI2, NTNU Curated (4 up, 0 down); PMID 22464952, 28566697
- ITGAV: ExTRI2, TRRUST, TFactS, DoRothEA_A; PMID 12136940, 10504395
- ITGB5: ExTRI2; PMID 10964912
- ITGB8: ExTRI2 (3 up, 0 down); PMID 20519498
- KLF5: ExTRI2 (3 up, 0 down); PMID 27940107, 37694332
- KLK3: ExTRI2, HTRI, TRRUST, TFactS, SIGNOR, DoRothEA_A (6 up, 0 down); PMID 15708372
- KRT14 (keratin 14): ExTRI2; PMID 16273259
- KRT18: ExTRI2; PMID 19309563
- KRT19: ExTRI2; PMID 19309563
- LAMA1: ExTRI2, TRRUST, TFactS, NTNU Curated; PMID 17141338, 12519763
- LAT: ExTRI2, NTNU Curated; PMID 18343609
- LHCGR: ExTRI2, TFactS, NTNU Curated (5 up, 2 down); PMID 12972613, 10491299, 15788387, 12943729, 10644740, 21193408
- LTC4S: ExTRI2, HTRI, TRRUST, TFactS, DoRothEA_A (2 up, 0 down); PMID 10919991, 12664565
- LY6E: ExTRI2; PMID 38114778
- LYPD3: GEREDB; PMID 17278103
- MALAT1: ExTRI2 (3 up, 0 down); PMID 26352013, 29389953
- MAP3K12: ExTRI2, TFactS; PMID 14697235
- MAT2A: ExTRI2, TRRUST; PMID 11124935, 11476892
- MET: ExTRI2, TFactS, GEREDB (2 up, 0 down); PMID 19406933, 23194063, 28673967
- MMP14: GOA; PMID 14979875
- MMP2: ExTRI2, HTRI, TRRUST, DoRothEA_A (3 up, 0 down); PMID 10506168, 15317818
- MMP28: ExTRI2; PMID 20144149
- MSH6 (mutS homolog 6): ExTRI2, TRRUST, TFactS, DoRothEA_A (3 up, 0 down); PMID 14585961
- MUC1: ExTRI2 (2 up, 0 down); PMID 11986330
- MUC2: ExTRI2, TRRUST, TFactS, NTNU Curated, DoRothEA_A (2 up, 0 down); PMID 11212251
- MUC5AC: TFactS, NTNU Curated; PMID 14570593
- MUC6: ExTRI2, TRRUST (2 up, 0 down); PMID 15979574
- MYC: ExTRI2, NTNU Curated, DoRothEA_A (2 up, 1 down); PMID 9020109, 7753559, 28673967
- MYCN: ExTRI2, TRRUST, TFactS, NTNU Curated, DoRothEA_A (7 up, 0 down); PMID 14567977, 14645238, 17554788
- NECTIN2: Pavlidis2021; PMID 16250013
- NEU2: ExTRI2, NTNU Curated (2 up, 0 down); PMID 23068092
- NFATC2: ExTRI2; PMID 15743762
- NFKB1: TRRUST; PMID 20538607
- NGB: ExTRI2, NTNU Curated (2 up, 0 down); PMID 21362510
- NKX2-1: ExTRI2, HTRI, TRRUST, DoRothEA_A (2 up, 0 down); PMID 10684967
- NOS1: ExTRI2; PMID 11960979
- NOS3: ExTRI2, HTRI, TRRUST, TFactS, GEREDB, DoRothEA_A (3 up, 1 down); PMID 14555463, 12759366
- NOX4: ExTRI2, HTRI, TRRUST, DoRothEA_A (5 up, 0 down); PMID 21235713
- NRGN: ExTRI2; PMID 16677608
- NXNL1: ExTRI2, NTNU Curated; PMID 19843539
- OCLN: ExTRI2, NTNU Curated (3 up, 0 down); PMID 19437620
- OPRM1: HTRI, TRRUST, TFactS, NTNU Curated, DoRothEA_A (2 up, 0 down); PMID 11675004, 17130167
- PADI1: ExTRI2, HTRI, TRRUST, GEREDB, NTNU Curated, DoRothEA_A (4 up, 0 down); PMID 17851584
- PADI3: ExTRI2, HTRI, TRRUST, DoRothEA_A; PMID 16671893
- PARP1: ExTRI2 (2 up, 0 down); PMID 15777284, 12657578, 17003407
- PCDH10: ExTRI2; PMID 21237250
- PCYT1A: TFactS, SIGNOR (2 up, 0 down); PMID 10744779
- PDCD4: ExTRI2; PMID 22111549
- PDGFA: ExTRI2, NTNU Curated (3 up, 0 down); PMID 15297375, 9321833
- PDGFB: ExTRI2, TFactS (6 up, 0 down); PMID 8662647, 11222751, 8761308
- PDPN: ExTRI2, TFactS, GEREDB (6 up, 0 down); PMID 17343736
- PGR: ExTRI2, NTNU Curated; PMID 12554796, 20087433
- PKM: TFactS
- PLA2G7: ExTRI2 (2 up, 0 down); PMID 12854969, 34419168
- PLAT: ExTRI2, HTRI, TRRUST, GEREDB, DoRothEA_A (4 up, 0 down); PMID 21437359, 10452548, 15466927
- PLAU: ExTRI2, NTNU Curated (2 up, 0 down); PMID 23978400
- POLD1: ExTRI2, GEREDB (2 up, 0 down); PMID 9030545
- POU1F1: ExTRI2, GEREDB (2 up, 0 down); PMID 11722845
- POU5F1: NTNU Curated (1 up, 1 down); PMID 16149048
- PPP1CC: NTNU Curated; PMID 12684058
- PPP2R1B (protein phosphatase 2 scaffold subunit Abeta): NTNU Curated; PMID 22827437
- PRDM1: ExTRI2, NTNU Curated (2 up, 0 down); PMID 18604866
- PRKCD: ExTRI2; PMID 25342743
- PRLR: TFactS
- PTGES: ExTRI2, GEREDB (2 up, 0 down); PMID 12818425
- PTGS1: ExTRI2, NTNU Curated (4 up, 0 down); PMID 18584335, 18599619
- PTGS2: ExTRI2, NTNU Curated (10 up, 0 down); PMID 10825178, 16840740, 17012241, 17616668, 21681100
- PTH: ExTRI2, NTNU Curated; PMID 12810570, 15890770
- PTPN1: ExTRI2; PMID 11316810
- PTTG1: ExTRI2, TFactS (2 up, 0 down); PMID 21268135
- RAB11FIP1: ExTRI2; PMID 35256783
- RAC2: TFactS, GEREDB; PMID 10098607
- RASSF1: ExTRI2, TRRUST, GEREDB (5 up, 0 down); PMID 19450668
- RECK (reversion inducing cysteine rich protein with kazal motifs): ExTRI2, TRRUST, TFactS, NTNU Curated (2 up, 0 down); PMID 16377629, 15093608
- REG1A (regenerating family member 1 alpha): TFactS
- RELA: ExTRI2, TRRUST (2 up, 0 down); PMID 20538607, 21864401
- REN: GEREDB; PMID 12591615
- RET: ExTRI2, GEREDB; PMID 11054558, 18522535, 12406571
- RETN: ExTRI2, GEREDB; PMID 15338456, 15864531, 20360975
- RFC1 (replication factor C subunit 1): TFactS; PMID 10518
- RHOA: ExTRI2; PMID 27835861
- RORA: TRRUST, DoRothEA_A (2 up, 0 down); PMID 14742449
- SCARB1: TFactS, GEREDB; PMID 10801817
- SCGB2A1: DoRothEA_A; PMID 16020486
- SCNN1A: ExTRI2, SIGNOR, GEREDB (5 up, 0 down); PMID 12684058
- SCNN1G: ExTRI2 (2 up, 0 down); PMID 17241874
- SERPINE1: ExTRI2 (3 up, 0 down); PMID 10391891
- SETDB1 (SET domain bifurcated histone lysine methyltransferase 1): GEREDB; PMID 17142323
- SF1: ExTRI2; PMID 12390883
- SFTPB: ExTRI2, HTRI, NTNU Curated (6 up, 0 down); PMID 10710519, 9006959, 11814682
- SLC19A3: ExTRI2, TRRUST, SIGNOR, DoRothEA_A (5 up, 0 down); PMID 15217784
- SLC23A2: ExTRI2 (2 up, 0 down); PMID 21335086
- SLC2A3: GEREDB; PMID 9765277
- SLC52A3: ExTRI2; PMID 25394472
- SLC6A3: ExTRI2, TFactS (2 up, 0 down); PMID 15816870
- SLC9A3: ExTRI2, HTRI, TFactS, SIGNOR, NTNU Curated, DoRothEA_A (5 up, 1 down); PMID 16464174, 19303862, 17540780, 16760259
- SLC9A8: ExTRI2, NTNU Curated (4 up, 0 down); PMID 19109523, 26564720, 26159698, 20375273
- SMAD3: ExTRI2; PMID 15044214, 21357421
- SMPD2: ExTRI2; PMID 19698806
- SMPD3: ExTRI2; PMID 26512957
- SOCS3: ExTRI2, TRRUST, GEREDB (7 up, 0 down); PMID 10570957, 15554904, 22311708, 23782265, 17636039
- SOD3: ExTRI2, NTNU Curated (3 up, 0 down); PMID 15451065, 18314536
- SORT1: ExTRI2; PMID 17059557
- SPARC: GEREDB; PMID 12821939
- STAT6: ExTRI2; PMID 29901191
- TESC: NTNU Curated (2 up, 0 down); PMID 20540995
- TFF1 (trefoil factor 1): ExTRI2, HTRI, TRRUST, NTNU Curated, DoRothEA_A (3 up, 0 down); PMID 15541729, 15987735, 18543253

Regulator: SP3 (Sp3 transcription factor)
